Caption: Biosynthetic pathway of harzianum A from trichodermol in Trichoderma arundinaceum. Genes are indicated in black italics.
Paper: Recent Advances on Macrocyclic Trichothecenes, Their Bioactivities and Biosynthetic Pathway. Muzi Zhu, et al. Toxins (Basel). 2020 Jun;12(6):417. PMC7354583, F4
Pathway figure: Biosynthetic pathway of harzianum A from trichodermol in Trichoderma arundinaceum
